Curated chemical-gene interactions, Comparative Toxicogenomics Database
Organism: Homo sapiens

The compound results in increased expression of protein:
- CD14, ITGAM (PMID 23395717)

The compound results in increased expression of protein modified form:
- MAPK1, MAPK3 (PMID 23395717)

Interactions in context:
- the compound inhibits the reaction [Homocysteine results in increased expression of and results in increased phosphorylation of DNM1L protein] (PMID 33751715)
- the compound inhibits the reaction [Ethanol results in increased expression of and affects the localization of ITPR1 protein] (PMID 17241155)

Effects on cell and tissue processes:
- the compound inhibits the reaction [Testosterone results in increased apoptotic DNA fragmentation], in Neurons, Cell Line, Tumor (PMID 16803879)
- the compound inhibits the reaction [Testosterone results in increased apoptotic process], in Neurons, Cell Line, Tumor (PMID 16803879)
- the compound inhibits the reaction [[Homocysteine affects ATP metabolic process] which results in decreased abundance of Adenosine Triphosphate], in Human Umbilical Vein Endothelial Cells, Cell Line, Transformed, Intracellular Space (PMID 33751715)
- the compound inhibits the reaction [Testosterone results in increased calcium-mediated signaling], in Neurons, Cell Line, Tumor (PMID 16803879)
- the compound results in increased cellular response to tumor necrosis factor, in HL-60 Cells (PMID 23395717)
- the compound inhibits the reaction [[Homocysteine affects mitochondrial calcium ion homeostasis] which results in increased abundance of Calcium], in Human Umbilical Vein Endothelial Cells, Cell Line, Transformed, Mitochondria (PMID 33751715)
- the compound inhibits the reaction [Homocysteine results in decreased mitochondrion organization], in Human Umbilical Vein Endothelial Cells, Cell Line, Transformed, Mitochondria (PMID 33751715)
- the compound affects negative regulation of cell population proliferation, in HL-60 Cells (PMID 23395717)
- the compound promotes the reaction [TNF protein affects positive regulation of apoptotic process], in HL-60 Cells (PMID 23395717)
- 2-(2-amino-3-methoxyphenyl)-4H-1-benzopyran-4-one inhibits the reaction [the compound affects positive regulation of ERK1 and ERK2 cascade], in HL-60 Cells (PMID 23395717)
- the compound affects positive regulation of ERK1 and ERK2 cascade, in HL-60 Cells (PMID 23395717)
- the compound affects positive regulation of monocyte differentiation, in HL-60 Cells (PMID 23395717)
- the compound affects positive regulation of phagocytosis, in HL-60 Cells (PMID 23395717)
- the compound inhibits the reaction [Smoke analog affects regulation of calcium ion transport], in Endothelial Cells, Cell Line (PMID 25758670)
- the compound affects regulation of cell cycle, in HL-60 Cells (PMID 23395717)
- the compound inhibits the reaction [Homocysteine affects regulation of mitochondrial membrane potential], in Human Umbilical Vein Endothelial Cells, Cell Line, Transformed, Mitochondria (PMID 33751715)

Compound: xestospongin C (MeSH C511704)
